a CDP-1,2-diacyl-sn-glycerol (cpd40010) in ModelSEED biochemistry

formula C14H17N3O15P2R2, charge -2; SMILES *C(=O)OC[C@H](COP(=O)([O-])OP(=O)([O-])OC[C@H]1O[C@@H](n2ccc(N)nc2=O)[C@H](O)[C@@H]1O)OC(*)=O

ChEBI 58332

Formed in:
- CTP + H+ + a 1,2-diacyl-sn-glycero-3-phosphate <=> PPi + a CDP-1,2-diacyl-sn-glycerol (rxn49044)
Consumed in:
- L-Inositol + a CDP-1,2-diacyl-sn-glycerol <=> CMP + H+ + L-1-phosphatidyl-inositols (rxn48690)
- Glycerol-3-phosphate + a CDP-1,2-diacyl-sn-glycerol <=> CMP + H+ + Phosphatidylglycerophosphate (rxn48765)
- Choline + a CDP-1,2-diacyl-sn-glycerol <=> CMP + H+ + a 1,2-diacyl-sn-glycero-3-phosphocholine (rxn48918)
- H2O + a CDP-1,2-diacyl-sn-glycerol <=> CMP + 2 H+ + a 1,2-diacyl-sn-glycero-3-phosphate (rxn48967)
- L-Serine + a CDP-1,2-diacyl-sn-glycerol <=> CMP + H+ + L-1-PHOSPHATIDYL-SERINE (rxn49107)
- Phosphatidylglycerol + a CDP-1,2-diacyl-sn-glycerol <=> CMP + H+ + a cardiolipin (rxn50115)
- Inositol 3-phosphate + a CDP-1,2-diacyl-sn-glycerol <=> CMP + H+ + 1-Phosphatidyl-1D-myo-inositol 3-phosphate (rxn54884)